Metabolism and regulation

Organism: Oryza sativa
Source: Plant Reactome R-OSA-2744345; GO: metabolic process (GO:0008152)

Sub-pathways:
- Generation of precursor metabolites and energy
- Amino acid metabolism
- Amine and polyamine biosynthesis
- Carbohydrate metabolism
- Cofactor biosyntheses
- Detoxification
- Hormone signaling, transport, and metabolism
- Secondary metabolism
- Fatty acid and lipid metabolism
- Inorganic nutrients metabolism
- Nucleotide metabolism
- Photorespiration

Genes (sub-pathways included) (1452): 4CL1, 4CL2, 4CL3, 4CL4, 4CL5, 4CLL1, 4CLL2, 4CLL3, 4CLL4, 4CLL5, 4CLL6, 4CLL7, 4CLL9, A3A4X1, AAH, ACO1, ACS1, ACS2, ACS4, ADC1, ADC2, ADCS, ADH2, AGD2, AGPL1, AGPL2, AGPL3, AGPL4, AGPS1, AGPS2, ALD1, ALDH5F1, ALN, ALS1, ALS2, AMI1, ANS1, ANS2, AOC, APX1, APX4, ARF11, ARF12, ARF13, ARF14, ARF15, ARF16, ARF17, ARF18, ARF2, ARF22, ARF23, ARF24, ARF3, ARF4, ARF7, ARF9, ARG1, ARSM2, ASA1, ASA2, ASB1, ASB2, Aldh2a, Aldh2b, BADH1, BADH2, BGLU7, BHLH154, BIO3-BIO1, BKI1, BSK1-2, BSL1, BSL2, BZIP23, BZIP46, BZR1, BZR2, BZR4, C4HL, CAD2, CAL1, CARA, CARB, CCD7, CCD8A, CCD8B, CERK, CESA1, CESA2, CESA4, CESA7, CESA8, CESA9, CHI, CHLG, CHLP, CHS1, CHS2, CIN4, CIN7, CLA1, CM-LOX1, CM-LOX2, COI1B, COI2, COMT, CPA, CPCT, CPK13, CPK5, CPS1, CPS4, CSLA6, CSLD1, CSLD2, CSLD3, CSLD4, CSLD5, CYN, CYP701A19, CYP701A6, CYP701A8, CYP707A5, CYP707A7, CYP71Z6, CYP74A1, CYP74A2, CYP74A3, CYP74A4, CYP75B3, CYP75B4, CYP90A3, CYP90A4, CYP90B2, CYP90D2, CYP93G1, CYP99A2, D14, D27, D3, D53, DAHPS1, DAHPS2, DAPB1, DAPB2, DAPF, DLT, DMAS1, DXR, EIL1B, EIL2, EIN2, ERS1, ERS2, ETR3, F3H-1, FAH, FAHD2, FBA1, FBA2, FBA3, GA20OX3, GA2OX5, GA3OX2, GAD, GAD3, GAPC1, GAPC2, GAPC3, GATA17, GATA18, GATA19, GDCSH, GF14A, GF14B, GF14C, GF14D, GF14E, GF14F, GF14G, GF14H, GH3.12, GH3.3, GH3.5, GH3.6, GID1, GID2, GL1-11, GL1-8, GL1-9, GLDH1, GLDH2, GLN1-1, GLN1-2, GLN1-3, GLN2, GLO1, GLO2, GLO3, GLO4, GLO5, GLU, GME-1, GNA1, GRC2, GSA, GSH1-1, GSH1-2, GT2, GT3, GT4, GT43A, GT43E, GT43H, GT5, GT6, GT7, HCT1, HDAC1, HDAC2, HDAC3, HDH, HEMB, HEMC, HGO, HMG1, HMG3, HPT1, HSFB2A, HXK10, HXK3, HXK4, IAA10, IAA11, IAA13, IAA17, IAA18, IAA19, IAA2, IAA20, IAA21, IAA25, IAA27, IAA3, IAA30, IAA4, IAA5, IAA7, IAA8, IAA9, IBH1, IDEF1, IDI2, ILL1, ILL3, ILL4, ILL5, ILL6, ILL7, ILL8, IPK2, IRT1, IRT2, IRX14, ISA1, ISA2, ISA3, ISPD, ISPE, ISPF, ISPG, ISPH, ITPK1, ITPK2, ITPK3, ITPK4, ITPK5, ITPK6, KAO, KPHMT1, KPHMT2, KS1, KSL10, KSL2, KSL4, KSL6, KSL7, KSL8, LG2, LIC, LOC4323880, LOC4324245, LOC4325310, LOC4327183, LOC4329098, LOC4330161, LOC4330657, LOC4330775, LOC4332187, LOC4332258, LOC4332607, LOC4333020, LOC4333669, LOC4335190, LOC4339426, LOC4339516, LOC4340341, LOC4341019, LOC4341032, LOC4343589, LOC4344351, LOC4344361, LOC4346094, LOC4346902, LOC4346906, LOC4348524, LOC4350660, LOC4351775, LOC4351776, LOC4352439, LOC9266123, LOC9266813, LOC9268232, LOC9268311, LOC9269416, LOC9270556, LOC9271601, LOC9272621, LOC_OS01G05490.1, LOC_OS01G07720, LOC_OS01G08090, LOC_OS01G08100, LOC_OS01G09460.1, LOC_OS01G09570.1, LOC_OS01G12740, LOC_OS01G12750, LOC_OS01G12770.1, LOC_OS01G13590.1, LOC_OS01G13600.1, LOC_OS01G15910, LOC_OS01G21320.1, LOC_OS01G22520, LOC_OS01G27750, LOC_OS01G37800.1, LOC_OS01G44260.1, LOC_OS01G45760, LOC_OS01G47350, LOC_OS01G50050.1, LOC_OS01G50330.1, LOC_OS01G52450.1, LOC_OS01G53680.1, LOC_OS01G53930.1, LOC_OS01G58610, LOC_OS01G60190.1, LOC_OS01G60450, LOC_OS01G66100.1, LOC_OS02G01500.1, LOC_OS02G02110.1, LOC_OS02G04760.1, LOC_OS02G10070, LOC_OS02G10830, LOC_OS02G15550, LOC_OS02G35870.1, LOC_OS02G41670, LOC_OS02G45580.1, LOC_OS02G46220, LOC_OS02G47850, LOC_OS02G48360.1, LOC_OS03G08530.1, LOC_OS03G14450.1, LOC_OS03G17230.1, LOC_OS03G18070, LOC_OS03G21260.1, LOC_OS03G30934, LOC_OS03G42730, LOC_OS03G45320.1, LOC_OS03G50510, LOC_OS03G53950, LOC_OS03G59040, LOC_OS03G60960, LOC_OS03G63970.1, LOC_OS04G01470, LOC_OS04G04980, LOC_OS04G14110, LOC_OS04G25440.1, LOC_OS04G27760.1, LOC_OS04G31040, LOC_OS04G31960.1, LOC_OS04G39210, LOC_OS04G53830.1, LOC_OS04G54570, LOC_OS04G55410, LOC_OS04G55780.1, LOC_OS04G56710.1, LOC_OS04G58110.1, LOC_OS05G06750, LOC_OS05G08540.1, LOC_OS05G09500.1, LOC_OS05G10780, LOC_OS05G14800.1, LOC_OS05G29990.1, LOC_OS05G34380, LOC_OS05G34854.1, LOC_OS05G35290, LOC_OS05G40420.1, LOC_OS05G43510, LOC_OS05G44760.1, LOC_OS05G45240, LOC_OS05G45590.1, LOC_OS06G01630.1, LOC_OS06G04270, LOC_OS06G04280, LOC_OS06G04510.1, LOC_OS06G08810, LOC_OS06G09240.1, LOC_OS06G13810.1, LOC_OS06G22060.1, LOC_OS06G30460.1, LOC_OS06G35814.1, LOC_OS06G41820, LOC_OS06G41830, LOC_OS06G51450.1, LOC_OS07G01200, LOC_OS07G05420.1, LOC_OS07G07260, LOC_OS07G08340.1, LOC_OS07G09220.1, LOC_OS07G13660, LOC_OS07G13800, LOC_OS07G19130, LOC_OS07G19210, LOC_OS07G22720.1, LOC_OS07G23430.1, LOC_OS07G26540.1, LOC_OS07G28110, LOC_OS07G28160, LOC_OS07G34170.1, LOC_OS07G35990, LOC_OS07G36040, LOC_OS07G36060, LOC_OS07G37970, LOC_OS07G37980.1, LOC_OS07G47700.1, LOC_OS07G49110, LOC_OS08G09370.1, LOC_OS08G16570.1, LOC_OS08G25720.1, LOC_OS08G29970.1, LOC_OS08G32780.1, LOC_OS08G44860.1, LOC_OS09G02540, LOC_OS09G09230.1, LOC_OS09G20700, LOC_OS09G20720.1, LOC_OS09G20810, LOC_OS09G21170.1, LOC_OS09G30240.1, LOC_OS10G08550.1, LOC_OS10G08980, LOC_OS10G25140.1, LOC_OS10G25950.1, LOC_OS10G37340.1, LOC_OS10G38890, LOC_OS10G39710, LOC_OS10G41580, LOC_OS10G42100.1, LOC_OS11G01340, LOC_OS11G03900, LOC_OS11G07020.1, LOC_OS11G18170, LOC_OS11G18310, LOC_OS11G19700, LOC_OS11G19770, LOC_OS11G25230, LOC_OS11G26850, LOC_OS12G03720, LOC_OS12G16200, LOC_OS12G18900.1, LOC_OS12G34380, LOC_OS12G34874.1, LOC_OS12G41956.1, LOC_OS12G42870, LOC_Os01g09850, LOC_Os01g13520, LOC_Os01g16520, LOC_Os01g34450, LOC_Os01g39110, LOC_Os01g45274, LOC_Os01g46380, LOC_Os01g49390, LOC_Os01g50520, LOC_Os01g50530, LOC_Os01g50570, LOC_Os01g50580, LOC_Os01g61210, LOC_Os02g01920, LOC_Os02g02980, LOC_Os02g07630, LOC_Os02g10880, LOC_Os02g11130, LOC_Os02g11700, LOC_Os02g13330, LOC_Os02g27340, LOC_Os02g32610, LOC_Os02g36830, LOC_Os02g39290, LOC_Os02g39570, LOC_Os02g39960, LOC_Os02g44000, LOC_Os02g48650, LOC_Os02g52230, LOC_Os02g54820, LOC_Os02g56580, LOC_Os03g02570, LOC_Os03g02710, LOC_Os03g08850, LOC_Os03g12110, LOC_Os03g12360, LOC_Os03g12890, LOC_Os03g14800, LOC_Os03g18820, LOC_Os03g20650, LOC_Os03g21080, LOC_Os03g21960, LOC_Os03g24460, LOC_Os03g48160, LOC_Os03g52690, LOC_Os03g63330, LOC_Os04g04640, LOC_Os04g08740, LOC_Os04g09810, LOC_Os04g16680, LOC_Os04g25380, LOC_Os04g25490, LOC_Os04g25980, LOC_Os04g33660, LOC_Os04g40310, LOC_Os04g47860, LOC_Os04g48540, LOC_Os04g52370, LOC_Os04g52710, LOC_Os04g56230, LOC_Os04g58600, LOC_Os05g03830, LOC_Os05g11130, LOC_Os05g14580, LOC_Os05g18790, LOC_Os05g44210, LOC_Os06g05100, LOC_Os06g07860, LOC_Os06g07960, LOC_Os06g10920, LOC_Os06g10950, LOC_Os06g45500, LOC_Os06g45930, LOC_Os07g05940, LOC_Os07g13940, LOC_Os07g27780, LOC_Os07g32774, LOC_Os08g05820, LOC_Os08g29910, LOC_Os08g31200, LOC_Os08g32840, LOC_Os08g33260, LOC_Os08g33300, LOC_Os08g36680, LOC_Os09g20990, LOC_Os09g22090, LOC_Os09g23820, LOC_Os09g29930, LOC_Os09g34960, LOC_Os09g39260, LOC_Os09g39320, LOC_Os10g14814, LOC_Os10g26110, LOC_Os10g32730, LOC_Os10g35170, LOC_Os10g35960, LOC_Os10g36390, LOC_Os10g40200, LOC_Os11g03680, LOC_Os11g04660, LOC_Os11g14950, LOC_Os11g25060, LOC_Os11g30350, LOC_Os11g44860, LOC_Os12g01580, LOC_Os12g04000, LOC_Os12g08070, LOC_Os12g09770, LOC_Os12g13800, LOC_Os12g16350, LOC_Os12g29760, LOC_Os12g32130, LOC_Os12g33610, LOC_Os12g37320, LOC_Os12g37350, LOC_Os12g38630, LOC_Os12g43664, LOC_Os12g44310, LPA1, LYSA, METK3, MFP, MPK6, MTK1, MTK2, MURE, MYC2, NAC068, NANMT1, NAS2, NAS3, NCED3, NCED5, NIA1, NINJA2, NINJA3, NINJA4, NIT4, NPR1, NPR2, NPR3, NRAMP1, OAT, OPR3, OPR7, ORK1, OS05G0565900, OS11G0122800, OSL2, Os01g0102600, Os01g0103600, Os01g0106300, Os01g0106400, Os01g0107700, Os01g0110400, Os01g0118000, Os01g0127900, Os01g0134700, Os01g0150000, Os01g0159400, Os01g0160100, Os01g0164800, Os01g0164900, Os01g0176200, Os01g0183000, Os01g0188100, Os01g0192900, Os01g0199900, Os01g0207300, Os01g0235700, Os01g0242200, Os01g0246700, Os01g0276100, Os01g0276500, Os01g0289666, Os01g0290100, Os01g0290600, Os01g0326000, Os01g0382000, Os01g0580100, Os01g0626400, Os01g0636400, Os01g0643300, Os01g0649100, Os01g0656400, Os01g0667200, Os01g0681900, Os01g0682500, Os01g0691700, Os01g0693800, Os01g0695100, Os01g0701500, Os01g0705700, Os01g0711600, Os01g0714800, Os01g0716400, Os01g0717000, Os01g0720600, Os01g0722100, Os01g0723600, Os01g0732700, Os01g0737800, Os01g0750100, Os01g0752200, Os01g0752600, Os01g0760600, Os01g0764400, Os01g0782200, Os01g0782500, Os01g0789100, Os01g0796500, Os01g0801600, Os01g0802700, Os01g0807900, Os01g0808100, Os01g0818000, Os01g0841600, Os01g0846300, Os01g0847200, Os01g0851600, Os01g0853400, Os01g0856900, Os01g0865100, Os01g0871300, Os01g0901300, Os01g0923300, Os01g0927900, Os01g0928600, Os01g0928700, Os01g0928800, Os01g0939600, Os01g0948400, Os01g0961200, Os01g0966000, Os01g0969100, Os01g0971600, Os01g0978100, Os02T0649900, Os02T0650300, Os02g0101500, Os02g0104700, Os02g0106100, Os02g0110200, Os02g0119800, Os02g0121000, Os02g0125100, Os02g0127700, Os02g0131200, Os02g0134400, Os02g0141300, Os02g0148400, Os02g0152400, Os02g0167100, Os02g0168100, Os02g0169300, Os02g0169700, Os02g0170100, Os02g0171100, Os02g0171900, Os02g0173200, Os02g0173500, Os02g0177800, Os02g0177900, Os02g0180500, Os02g0190600, Os02g0194700, Os02g0200900, Os02g0202400, Os02g0206100, Os02g0206700, Os02g0221900, Os02g0224200, Os02g0236000, Os02g0245800, Os02g0266000, Os02g0302700, Os02g0306401, Os02g0312800, Os02g0320300, Os02g0462800, Os02g0465400, Os02g0490500, Os02g0533300, Os02g0551400, Os02g0564000, Os02g0578300, Os02g0581300, Os02g0593100, Os02g0595500, Os02g0611200, Os02g0621700, Os02g0626400, Os02g0635000, Os02g0639600, Os02g0654100, Os02g0655300, Os02g0664000, Os02g0668100, Os02g0690800, Os02g0698000, Os02g0701900, Os02g0704800, Os02g0706900, Os02g0709200, Os02g0714600, Os02g0716500, Os02g0728300, Os02g0739600, Os02g0743400, Os02g0745700, Os02g0764200, Os02g0764400, Os02g0770800, Os02g0786500, Os02g0786900, Os02g0791500, Os02g0797500, Os02g0806900, Os02g0815500, Os02g0831800, Os03T0237100, Os03T0307200, Os03T0667500, Os03g0106400, Os03g0111100, Os03g0112900, Os03g0115500, Os03g0117200, Os03g0118600, Os03g0119100, Os03g0126000, Os03g0129300, Os03g0130300, Os03g0132800, Os03g0134300, Os03g0136900, Os03g0144800, Os03g0150200, Os03g0151600, Os03g0163300, Os03g0167700, Os03g0179900, Os03g0184300, Os03g0184550, Os03g0190100, Os03g0209900, Os03g0216700, Os03g0252800, Os03g0253100, Os03g0254800, Os03g0263600, Os03g0264000, Os03g0267300, Os03g0268400, Os03g0278200, Os03g0279400, Os03g0283600, Os03g0286200, Os03g0291500, Os03g0297600, Os03g0305500, Os03g0316200, Os03g0320600, Os03g0324300, Os03g0328000, Os03g0335200, Os03g0337900, Os03g0358100, Os03g0358800, Os03g0358900, Os03g0387300, Os03g0391400, Os03g0421700, Os03g0428200, Os03g0431200, Os03g0436300, Os03g0570100, Os03g0587000, Os03g0597600, Os03g0617900, Os03g0639300, Os03g0670200, Os03g0681800, Os03g0700800, Os03g0712700, Os03g0720300, Os03g0738400, Os03g0743900, Os03g0760700, Os03g0776000, Os03g0778000, Os03g0780500, Os03g0780800, Os03g0781400, Os03g0790700, Os03g0790900, Os03g0797000, Os03g0797300, Os03g0797400, Os03g0797500, Os03g0810100, Os03g0810800, Os03g0823900, Os03g0832600, Os03g0840800, Os03g0844500, Os03g0860100, Os04g0117900, Os04g0136200, Os04g0171600, Os04g0171800, Os04g0179200, Os04g0189400, Os04g0224900, Os04g0254000, Os04g0257500, Os04g0266900, Os04g0269600, Os04g0293800, Os04g0306400, Os04g0319700, Os04g0324100, Os04g0326100, Os04g0390000, Os04g0394200, Os04g0395600, Os04g0406600, Os04g0447100, Os04g0447800, Os04g0451200, Os04g0459500, Os04g0497400, Os04g0516600, Os04g0518100, Os04g0518400, Os04g0535600, Os04g0540600, Os04g0545000, Os04g0546800, Os04g0549300, Os04g0550500, Os04g0556300, Os04g0559400, Os04g0574700, Os04g0576800, Os04g0584600, Os04g0605100, Os04g0623800, Os04g0624600, Os04g0650700, Os04g0653000, Os04g0657100, Os05g0105000, Os05g0121900, Os05g0125500, Os05g0150500, Os05g0171000, Os05g0317200, Os05g0358700, Os05g0413400, Os05g0426200, Os05g0429000, Os05g0443900, Os05g0469800, Os05g0481900, Os05g0489700, Os05g0494500, Os05g0495700, Os05g0502200, Os05g0517500, Os05g0535400, Os05g0536400, Os05g0543400, Os05g0549700, Os05g0551700, Os05g0555600, Os05g0558400, Os05g0561500, Os05g0573700, Os05g0574400, Os05g0576900, Os05g0583000, Os05g0595000, Os05g0595200, Os06g0101800, Os06g0112200, Os06g0115400, Os06g0137700, Os06g0143000, Os06g0154600, Os06g0167400, Os06g0176200, Os06g0204400, Os06g0207000, Os06g0212100, Os06g0212400, Os06g0226950, Os06g0232300, Os06g0246500, Os06g0256500, Os06g0258900, Os06g0265000, Os06g0325500, Os06g0330400, Os06g0338200, Os06g0338700, Os06g0345200, Os06g0367100, Os06g0476200, Os06g0548000, Os06g0561000, Os06g0563300, Os06g0593200, Os06g0593800, Os06g0604200, Os06g0604300, Os06g0608700, Os06g0611900, Os06g0617800, Os06g0623700, Os06g0632200, Os06g0652400, Os06g0664200, Os06g0666400, Os06g0666600, Os06g0667600, Os06g0668200, Os06g0677400, Os06g0680900, Os06g0698785, Os07T0559400, Os07T0689600, Os07g0104500, Os07g0108300, Os07g0124900, Os07g0125000, Os07g0129200, Os07g0143200, Os07g0162100, Os07g0170100, Os07g0176900, Os07g0182100, Os07g0188700, Os07g0188800, Os07g0190000, Os07g0191000, Os07g0195400, Os07g0200700, Os07g0204900, Os07g0209100, Os07g0211700, Os07g0229800, Os07g0240600, Os07g0241500, Os07g0241800, Os07g0260400, Os07g0281700, Os07g0300200, Os07g0300900, Os07g0412100, Os07g0416900, Os07g0447800, Os07g0485100, Os07g0493400, Os07g0496200, Os07g0507300, Os07g0523600, Os07g0531600, Os07g0543600, Os07g0546000, Os07g0558100, Os07g0559400, Os07g0563000, Os07g0572100, Os07g0577700, Os07g0580900, Os07g0592200, Os07g0593200, Os07g0607700, Os07g0614000, Os07g0618500, Os07g0640200, Os07g0661100, Os07g0669100, Os07g0686100, Os07g0686600, Os07g0693800, Os07g0694600, Os07g0695800, Os08g0120000, Os08g0120600, Os08g0130900, Os08g0135900, Os08g0140500, Os08g0157900, Os08g0161800, Os08g0175000, Os08g0187800, Os08g0191000, Os08g0191100, Os08g0205900, Os08g0206900, Os08g0237200, Os08g0322600, Os08g0334900, Os08g0342400, Os08g0344100, Os08g0386200, Os08g0409500, Os08g0423500, Os08g0441600, Os08g0442200, Os08g0467100, Os08g0468700, Os08g0470200, Os08g0484500, Os08g0500900, Os08g0502700, Os08g0508700, Os08g0529000, Os08g0530000, Os08g0536000, Os08g0540100, Os08g0544900, Os08g0553800, Os08g0554400, Os08g0556200, Os08g0559600, Os08g0561500, Os09g0252100, Os09g0255400, Os09g0261300, Os09g0284200, Os09g0294000, Os09g0309200, Os09g0319800, Os09g0338400, Os09g0361500, Os09g0365000, Os09g0370500, Os09g0392100, Os09g0419200, Os09g0421300, Os09g0424300, Os09g0427800, Os09g0438400, Os09g0440300, Os09g0446800, Os09g0452900, Os09g0454500, Os09g0456200, Os09g0458100, Os09g0464000, Os09g0475400, Os09g0490200, Os09g0491740, Os09g0492700, Os09g0504000, Os09g0505400, Os09g0505700, Os09g0505800, Os09g0509200, Os09g0514400, Os09g0519100, Os09g0535000, Os09g0539100, Os09g0543100, Os09g0553600, Os09g0554300, Os09g0555100, Os09g0560500, Os09g0565700, Os10g0105700, Os10g0138100, Os10g0189100, Os10g0189600, Os10g0191300, Os10g0327300, Os10g0329300, Os10g0356000, Os10g0369000, Os10g0377800, Os10g0380800, Os10g0422200, Os10g0476600, Os10g0495300, Os10g0497100, Os10g0502400, Os10g0503200, Os10g0512400, Os10g0521000, Os10g0523700, Os10g0524400, Os10g0546600, Os10g0550900, Os10g0552900, Os10g0564400, Os10g0571300, Os10g0577700, Os10g0577900, Os11g0105800, Os11g0117500, Os11g0128800, Os11g0134900, Os11g0135000, Os11g0137000, Os11g0139400, Os11g0141000, Os11g0142500, Os11g0145200, Os11g0153200, Os11g0170300, Os11g0195500, Os11g0217300, Os11g0245100, Os11g0286400, Os11g0441500, Os11g0446700, Os11g0484400, Os11g0490900, Os11g0515500, Os11g0516000, Os11g0546600, Os11g0552000, Os11g0600900, Os11g0605500, Os11g0637800, Os11g0642800, Os11g0644800, Os11g0668300, Os11g0669100, Os11g0708900, Os12g0104400, Os12g0125400, Os12g0136100, Os12g0137200, Os12g0138800, Os12g0138900, Os12g0153500, Os12g0168700, Os12g0169400, Os12g0183100, Os12g0190000, Os12g0192500, Os12g0207600, Os12g0210800, Os12g0235800, Os12g0442800, Os12g0446900, Os12g0497300, Os12g0514600, Os12g0529400, Os12g0541300, Os12g0547600, Os12g0556500, Os12g0559200, Os12g0578200, Os12g0600400, Os12g0607000, Os12g0608600, Os12g0610200, Os12g0623900, Os12g0628400, Os12g0633400, Os12g0640600, OsIPT2, OsIPT3, OsJ_13632, OsJ_16991, OsJ_21282, OsJ_27424, OsJ_29149, OsLKR/SDH, OsNAAT4, OsPRX105, OsPRX120, OsPUL, OsRBOH5, OsSBE4, OsSPDS2, P0034E02.42, P5CS1, PAL, PANC, PAO1, PAO6, PAO7, PDC1, PDC2, PDC3, PIL13, PIN1A, PIN1B, PIN1C, PIN1D, PIN2, PIN3A, PIN3B, PIN5C, PIN8, PIN9, PLA2-I, PLA2-III, PLD1, PLD2, PMM, PP2A1, PP2A2, PP2A4, PP2C30, PP2C50, PP2C53, PP2C68, PSD1, PSD2, PSS1, PSS2, PSS3, PSY1, PYL10, PYL5, PYL9, PYRB, Q0D9R8, Q0JPS3, Q259U8, Q5JL97, Q7Y0A8, QS, RAC5, RAC6, RBCS, RBCS1, RBE3, RBOHA, RBOHE, RBOHF, RBOHG, RBOHH, RCS1, RCS3, RFS, RH3, RIBA2, RIBA3, RIBF, RINO1, RPE, SAM1, SAM2, SAMDC, SAPK10, SAPK8, SAPK9, SAT1, SAT2, SAT3, SAT4, SAT5, SBE1, SDC1, SDH1, SDH2-2, SDH3-1, SDH3-2, SDH4, SK1, SK2, SK3, SLR1, SODA, SODCC1, SODCC2, SODCP, SPDSYN1, SPL, SPL14, SPP1, SPP2, SPP3, SPS1, SPS2, SPS3, SPS4, SPS5, SS1, SSII-1, SSII-2, SSII-3, SSIIIA, SUS1, SUS2, SUS3, SUS4, SUS5, SUS6, SUS7, Smt1-1, Smt2-1, TAR1, TAR2, TDC1, TDC2, TGA2.1, TGA2.2, TGAL11, TGAL4, TIFY10A, TIFY10B, TIFY10C, TIFY11A, TIFY11C, TIFY11D, TIFY11E, TIFY11G, TIFY5, TIFY6A, TIFY6B, TIFY9, TPP2, TPR1, TPR2, TPR3, TYDC, UAH, UAM1, UAM2, UAM3, UAfT-1, UBC5A, UBC5B, UEL-1, UEL-2, UEL-3, UGD1, UGD2, UGD3, UGD4, UGD5, UGE-2, UGE-3, UGE-4, UGLYAH, UGP, UPI0001C7C4DA, UPI0001C7D931, UPI0001C7EA56, UROS, USP, UXS-3, VDAC1, VTE1, VTE4, WAXY, WRKY18, WRKY24, WRKY28, WRKY45-1, WRKY62, WRKY71, WRKY76, XAX1, XDH, YSL15, YSL16, YSL2, ZB8, ZEP, pgi
Oryza sativa Indica Group genes: BAK1, OsI_03019, OsI_05509, OsI_07155, OsI_08038, OsI_14602, OsI_15669, OsI_16145, OsI_19895, OsI_20323, OsI_20449, OsI_21286, OsI_26881, OsI_29384, OsI_31278, PP2A3
Oryza glaberrima genes: LOC127781876, LOC127784391